TUBB4B: innate immunity interactions
Curated in InnateDB. Organism: Homo sapiens.

Aicda physically associates with TUBB4B (physical association). coimmunoprecipitation, epithelial cell, cervical cancer cell line, PMID 15634916
RNF2 (RING1B) physically associates with TUBB4B (physical association). anti bait coimmunoprecipitation, epithelial cell, prostate gland, PMID 24457600